ABHD4 (Homo sapiens): relations recorded in HumanCyc
These relations were computed from reaction records, so a cited paper may support only one of the underlying steps.

ABHD4 controls consumption of N-acylphosphatidylethanolamine [PMID 16818490].
ABHD4 controls production of fatty acid [PMID 16818490].